Mercuric Chloride (part 1 of 2)
Mus musculus, Comparative Toxicogenomics Database, MeSH D008627

Mercuric Chloride results in increased expression of mRNA:
- Cyp2b10, Cyp2b19, Cyp2b9, Cyp2c29, Cyp2c38, Cyp4a14, Cyp4f13, Cyp4f15, Cyp4f16, Cyp4f18, Nppa, Nppb (PMID 24472606)
- Cyp1a1, Cyp1b1, Cyp3a11, Cyp3a25, Cyp4a10, Hmox1 (PMID 21435368)
- Abcb1b, Abcg2, Abcg8, Fabp6, Slc29a1 (PMID 31175882)
- Abcc2, Abcc4, Havcr1, Lcn2, Slc47a2 (PMID 27720909)
- Casp3, Casp7, Trp53 (PMID 23202902)
- Il1b, Nlrp3 (PMID 25237059)
- Mt3, Saa1 (PMID 21628964)
- A1bg (PMID 11267658)
- Cfb (PMID 22136142)
- Gclm (PMID 24039982)
- Gsta1 (PMID 7568053)
- Icam1 (PMID 11884233)
- Ifng (PMID 21793797)
- Il10 (PMID 20408894)
- Il4 (PMID 12849721)
- Mt1 (PMID 19088408)
- Mt2 (PMID 20450053)
- Nos2 (PMID 19501138)
- Stat3 (PMID 37172713)
- Tnf (PMID 12175822)

Mercuric Chloride results in increased expression of protein:
- Ccl11, Ccl3, Csf2, Csf3, Il10, Il17a, Il1a, Il2, Il5, Tnf (PMID 21984480)
- Alb, Casp3, Ccnh, Cyp2e1, Il1b, Khnyn, Myh10 (PMID 37172713)
- Gsta1, Gsta2, Gstm1 (PMID 9434069)
- Ddit3, Hspa5 (PMID 32879258)
- Fadd, Fas (PMID 16421179)
- Il2ra, Il4 (PMID 7867075)
- Icam1 (PMID 11884233)
- Ifng (PMID 21084432)
- Ighg1 (PMID 17015760)
- Il6 (PMID 16428073)
- Sod2 (PMID 9374288)
- Tfrc (PMID 9693280)

Mercuric Chloride results in decreased expression of mRNA:
- Bcl2, Mcl1, Mdm2, Nfe2l2, Nqo1 (PMID 23202902)
- Lep, Ppara, Pparg, Prkaa2 (PMID 22019852)
- C3, Cfd (PMID 22136142)
- Slc15a1, Slc51b (PMID 31175882)
- Slc22a6, Slc22a8 (PMID 26788513)
- Agxt (PMID 37172713)
- Cebpa (PMID 11267658)
- Slco4c1 (PMID 27720909)

Mercuric Chloride results in decreased expression of protein:
- Acot1, Acss3, Bcl2, Cat, Cyp1a2, Nqo1 (PMID 37172713)
- Ccl11, Il12b, Il13, Il1b (PMID 21984480)
- Ifng, Il2 (PMID 16428073)
- Pparg, Slc2a4 (PMID 12883084)

Mercuric Chloride results in increased activity of protein:
- Bax (PMID 22785175)
- Casp3 (PMID 15050407)
- Casp8 (PMID 16421179)
- Ctsb (PMID 25237059)
- Gpt (PMID 37172713)
- Hck (PMID 10092522)
- Nqo1 (PMID 18838692)
- Trpc4 (PMID 21984481)

Mercuric Chloride results in increased phosphorylation of protein:
- Jun, Mapk1, Mapk3, Mapk8, Mapk9 (PMID 10861847)
- Akt1 (PMID 16731823)
- Stat3 (PMID 29981841)

Mercuric Chloride results in decreased activity of protein:
- Alad (PMID 12595158)
- Aqp7 (PMID 10777495)
- Cat (PMID 21259295)
- Fbl (PMID 19077085)
- Gpt (PMID 24954677)

Mercuric Chloride results in increased secretion of protein:
- Il10, Il4 (PMID 12490134)
- Il6 (PMID 21628964)

Mercuric Chloride analog results in increased phosphorylation of protein:
- Mapk1, Mapk3, Stat3 (PMID 29981841)

Mercuric Chloride results in increased cleavage of protein:
- Casp3 (PMID 22785175)
- Fbl (PMID 10925315)

Mercuric Chloride affects the secretion of protein:
- Il1b, Tnf (PMID 29981841)

Mercuric Chloride analog affects the expression of mRNA:
- Il1b, Nos2 (PMID 29981841)

Mercuric Chloride analog affects the secretion of protein:
- Il1b, Tnf (PMID 29981841)

Mercuric Chloride results in decreased secretion of protein:
- Ins1 (PMID 20006636)
- Lep (PMID 22019852)

Mercuric Chloride results in increased expression of protein modified form:
- Casp3 (PMID 32879258)

Mercuric Chloride results in increased stability of mRNA:
- Cebpb (PMID 11267658)

Mercuric Chloride affects the localization of protein:
- Fbl (PMID 10942594)

Mercuric Chloride affects the expression of mRNA:
- Tnf (PMID 29981841)

Interactions in context:
- ABCC2 gene mutant form affects the susceptibility to Mercuric Chloride (PMID 25145654)
- ABCC2 gene mutant form promotes the reaction [Mercuric Chloride results in increased expression of GCLM mRNA] (PMID 24039982)
- Mercuric Chloride inhibits the reaction [AGRN protein results in increased phosphorylation of CHRNB1 protein] (PMID 15045580)
- 2-(4-morpholinyl)-8-phenyl-4H-1-benzopyran-4-one inhibits the reaction [Mercuric Chloride results in increased phosphorylation of AKT1 protein] (PMID 16731823)
- Acetylcysteine inhibits the reaction [Mercuric Chloride results in increased phosphorylation of AKT1 protein] (PMID 16731823)
- Cadmium Chloride inhibits the reaction [Mercuric Chloride results in decreased activity of ALAD protein] (PMID 14615064)
- diphenyldiselenide inhibits the reaction [Mercuric Chloride results in decreased activity of ALAD protein] (PMID 24954677)
- [Mercuric Chloride co-treated with diphenyldiselenide] results in decreased activity of ALAD protein (PMID 21259295)
- Mercuric Chloride promotes the reaction [Sodium Selenite results in decreased activity of ALAD protein] (PMID 12595158)
- Sodium Selenite promotes the reaction [Mercuric Chloride results in decreased activity of ALAD protein] (PMID 12595158)
- zinc chloride inhibits the reaction [Mercuric Chloride results in decreased activity of ALAD protein] (PMID 14615064)
- [zinc chloride inhibits the reaction [Mercuric Chloride results in decreased activity of ALAD protein]] which affects the abundance of Mercury (PMID 14615064)
- [sodium arsenite co-treated with Cadmium Chloride co-treated with lead nitrate co-treated with Mercuric Chloride co-treated with chromium trioxide co-treated with chromium trioxide co-treated with manganese chloride co-treated with ferric chloride] results in decreased expression of ALB protein (PMID 39414706)
- [sodium arsenite co-treated with Cadmium Chloride co-treated with lead nitrate co-treated with Mercuric Chloride co-treated with chromium trioxide co-treated with chromium trioxide co-treated with manganese chloride co-treated with ferric chloride] results in increased expression of ALPL protein (PMID 39414706)
- Mercaptoethanol inhibits the reaction [Mercuric Chloride inhibits the reaction [AQP11 protein results in increased transport of Water]] (PMID 21251984)
- Mercuric Chloride inhibits the reaction [AQP11 protein results in increased transport of Water] (PMID 21251984)
- Mercaptoethanol inhibits the reaction [Mercuric Chloride results in decreased activity of AQP7 protein] (PMID 10777495)
- B2M protein affects the reaction [Mercuric Chloride results in increased expression of IFNG mRNA] (PMID 21793797)
- B2M protein affects the reaction [Mercuric Chloride results in increased expression of IL4 mRNA] (PMID 21793797)
- GSK3B protein promotes the reaction [Mercuric Chloride results in increased activity of BAX protein] (PMID 22785175)
- [Trichloroethylene co-treated with Mercuric Chloride] results in increased expression of BDNF mRNA (PMID 21084432)
- [Trichloroethylene co-treated with Mercuric Chloride] results in increased expression of BHMT mRNA (PMID 21084432)
- CASP1 gene mutant form inhibits the reaction [[Mercuric Chloride results in increased abundance of Mercury] which results in increased expression of IL4 mRNA] (PMID 28453771)
- CASP1 gene mutant form inhibits the reaction [[Mercuric Chloride results in increased abundance of Mercury] which results in increased expression of TNF mRNA] (PMID 28453771)
- 4-phenylbutyric acid inhibits the reaction [Mercuric Chloride results in increased expression of CASP3 protein modified form] (PMID 32879258)
- Acetylcysteine inhibits the reaction [[Mercuric Chloride co-treated with prolinedithiocarbamate] results in increased degradation of CASP3 protein] (PMID 22909951)
- Acetylcysteine inhibits the reaction [Mercuric Chloride results in increased activity of CASP3 protein] (PMID 15050407)
- GSK3B protein promotes the reaction [Mercuric Chloride results in increased cleavage of CASP3 protein] (PMID 22785175)
- [Mercuric Chloride co-treated with prolinedithiocarbamate] results in increased degradation of CASP3 protein (PMID 22909951)
- SB 203580 inhibits the reaction [Mercuric Chloride results in increased activity of CASP3 protein] (PMID 15050407)
- Silymarin inhibits the reaction [Mercuric Chloride results in increased activity of CASP3 protein] (PMID 15050407)
- [sodium arsenite co-treated with Cadmium Chloride co-treated with lead nitrate co-treated with Mercuric Chloride co-treated with chromium trioxide co-treated with chromium trioxide co-treated with manganese chloride co-treated with ferric chloride] results in increased expression of CASP3 protein (PMID 39414706)
- [sodium arsenite co-treated with Cadmium Chloride co-treated with lead nitrate co-treated with Mercuric Chloride co-treated with chromium trioxide co-treated with chromium trioxide co-treated with manganese chloride co-treated with ferric chloride] results in increased expression of CASP6 protein (PMID 39414706)
- Acetylcysteine inhibits the reaction [[Mercuric Chloride co-treated with prolinedithiocarbamate] results in increased degradation of CASP7 protein] (PMID 22909951)
- [Mercuric Chloride co-treated with prolinedithiocarbamate] results in increased degradation of CASP7 protein (PMID 22909951)
- [Mercuric Chloride co-treated with sodium arsenite co-treated with Cadmium Chloride] results in increased activity of CASP8 protein (PMID 16421179)
- [sodium arsenite co-treated with Cadmium Chloride co-treated with lead nitrate co-treated with Mercuric Chloride co-treated with chromium trioxide co-treated with chromium trioxide co-treated with manganese chloride co-treated with ferric chloride] results in increased expression of CASP8 protein (PMID 39414706)
- [Mercuric Chloride co-treated with diphenyldiselenide] results in decreased activity of CAT protein (PMID 21259295)
- Mercuric Chloride promotes the reaction [HCK protein results in increased phosphorylation of CBL protein] (PMID 10092522)
- Mercuric Chloride inhibits the reaction [CD22 protein results in increased phosphorylation of and results in increased activity of MAPK1 protein] (PMID 17656488)
- Mercuric Chloride inhibits the reaction [CD22 protein results in increased phosphorylation of and results in increased activity of MAPK3 protein] (PMID 17656488)
- Mercuric Chloride promotes the reaction [CD22 protein results in increased phosphorylation of SYK protein] (PMID 17656488)
- CD28 protein affects the reaction [Mercuric Chloride results in decreased activity of FBL protein] (PMID 19077085)
- CD28 protein affects the susceptibility to Mercuric Chloride (PMID 19077085)
- CD55 affects the reaction [Mercuric Chloride results in increased expression of IL10 mRNA] (PMID 20408894)
- CD55 affects the reaction [Mercuric Chloride results in increased expression of IL4 mRNA] (PMID 20408894)
- CD55 protein affects the susceptibility to Mercuric Chloride (PMID 20408894)
- [Mercuric Chloride co-treated with CD55] results in increased expression of IFNG mRNA (PMID 20408894)
- [Mercuric Chloride co-treated with CD55] results in increased expression of IL10 mRNA (PMID 20408894)
- Mercuric Chloride results in decreased expression of and results in decreased activity of CEBPA protein (PMID 11267658)
- Mercuric Chloride results in increased expression of and results in increased activity of CEBPB protein (PMID 11267658)
- Mercuric Chloride inhibits the reaction [Lipopolysaccharides results in increased activity of CHUK protein] (PMID 10820281)
- 4-phenylbutyric acid inhibits the reaction [Mercuric Chloride results in increased expression of DDIT3 protein] (PMID 32879258)
- Mercuric Chloride results in increased expression of and results in increased activity of EPHX2 protein (PMID 24472606)
- [Mercuric Chloride results in increased expression of and results in increased activity of EPHX2 protein] which results in decreased abundance of 11,12-epoxy-5,8,14-eicosatrienoic acid (PMID 24472606)
- [Mercuric Chloride results in increased expression of and results in increased activity of EPHX2 protein] which results in decreased abundance of 14,15-epoxy-5,8,11-eicosatrienoic acid (PMID 24472606)
- [Mercuric Chloride co-treated with sodium arsenite co-treated with Cadmium Chloride] results in increased expression of FADD protein (PMID 16421179)
- [Mercuric Chloride co-treated with sodium arsenite co-treated with Cadmium Chloride] results in increased expression of FAS protein (PMID 16421179)
- IFNG protein affects the reaction [Mercuric Chloride results in decreased activity of FBL protein] (PMID 19077085)
- IL4 protein affects the reaction [Mercuric Chloride results in decreased activity of FBL protein] (PMID 19077085)
- IL6 protein affects the reaction [Mercuric Chloride results in decreased activity of FBL protein] (PMID 19077085)
- IFNG gene mutant form inhibits the reaction [[Mercuric Chloride results in increased abundance of Mercury] which results in increased expression of FCGR1 mRNA] (PMID 28453771)
- IL6 gene mutant form inhibits the reaction [[Mercuric Chloride results in increased abundance of Mercury] which results in increased expression of FCGR1 mRNA] (PMID 28453771)
- [Mercuric Chloride results in increased abundance of Mercury] which results in increased expression of FCGR1 mRNA (PMID 28453771)
- FCGR2B protein affects the susceptibility to Mercuric Chloride (PMID 18314309)
- FCGR3 protein affects the susceptibility to Mercuric Chloride (PMID 18314309)
- [sodium arsenite co-treated with Cadmium Chloride co-treated with lead nitrate co-treated with Mercuric Chloride co-treated with chromium trioxide co-treated with chromium trioxide co-treated with manganese chloride co-treated with ferric chloride] results in increased expression of GOT1 protein (PMID 39414706)
- [sodium arsenite co-treated with Cadmium Chloride co-treated with lead nitrate co-treated with Mercuric Chloride co-treated with chromium trioxide co-treated with chromium trioxide co-treated with manganese chloride co-treated with ferric chloride] results in increased expression of GPT protein (PMID 39414706)
- Tetradecanoylphorbol Acetate promotes the reaction [Mercuric Chloride results in increased expression of GSTA1 mRNA] (PMID 7568053)
- H2-S affects the susceptibility to Mercuric Chloride (PMID 12426151)
- H2-T1 affects the susceptibility to Mercuric Chloride (PMID 12426151)
- H2-T4 affects the susceptibility to Mercuric Chloride (PMID 12426151)
- HMOX1 enhancer affects the reaction [Mercuric Chloride results in increased expression of HMOX1 mRNA] (PMID 7538129, 7538129)
- 4-phenylbutyric acid inhibits the reaction [Mercuric Chloride results in increased expression of HSPA5 protein] (PMID 32879258)
- [Mercuric Chloride results in increased abundance of Mercury] which results in increased expression of IFI44 mRNA (PMID 28453771)
- IFNG gene mutant form inhibits the reaction [[Mercuric Chloride results in increased abundance of Mercury] which results in increased expression of IL4 mRNA] (PMID 28453771)
- IFNG gene mutant form inhibits the reaction [[Mercuric Chloride results in increased abundance of Mercury] which results in increased expression of IRF1 mRNA] (PMID 28453771)
- IFNG gene mutant form inhibits the reaction [[Mercuric Chloride results in increased abundance of Mercury] which results in increased expression of IRF8 mRNA] (PMID 28453771)
- IFNG gene mutant form inhibits the reaction [[Mercuric Chloride results in increased abundance of Mercury] which results in increased expression of TNF mRNA] (PMID 28453771)
- IFNG protein affects the susceptibility to Mercuric Chloride (PMID 19077085)
- IL6 gene mutant form inhibits the reaction [[Mercuric Chloride results in increased abundance of Mercury] which results in increased expression of IFNG mRNA] (PMID 28453771)
- [Mercuric Chloride co-treated with Ionomycin co-treated with Tetradecanoylphorbol Acetate] results in decreased expression of IFNG protein (PMID 15588918)
- [Mercuric Chloride results in increased abundance of Mercury] which results in increased expression of IFNG protein (PMID 28453771)
- N-(3-propylcarbamoyloxirane-2-carbonyl)-isoleucyl-proline inhibits the reaction [Mercuric Chloride results in increased expression of IFNG mRNA] (PMID 25237059)
- [Trichloroethylene co-treated with Mercuric Chloride] results in increased expression of IFNG protein (PMID 21084432)
- Mercuric Chloride results in increased expression of [IL12A protein binds to IL12B protein] (PMID 21984480)
- [Mercuric Chloride results in increased abundance of Mercury] which results in increased expression of IL1B mRNA (PMID 28453771)
- N-(3-propylcarbamoyloxirane-2-carbonyl)-isoleucyl-proline inhibits the reaction [Mercuric Chloride results in increased expression of IL1B mRNA] (PMID 25237059)
- [Trichloroethylene co-treated with Mercuric Chloride] results in increased expression of IL1B mRNA (PMID 21084432)
- IL4 protein affects the susceptibility to Mercuric Chloride (PMID 19077085)
- IL6 gene mutant form inhibits the reaction [[Mercuric Chloride results in increased abundance of Mercury] which results in increased expression of IL4 mRNA] (PMID 28453771)
- [Mercuric Chloride results in increased abundance of Mercury] which results in increased expression of IL4 mRNA (PMID 28453771)
- IL6 gene mutant form inhibits the reaction [[Mercuric Chloride results in increased abundance of Mercury] which results in increased expression of IRF1 mRNA] (PMID 28453771)
- IL6 gene mutant form inhibits the reaction [[Mercuric Chloride results in increased abundance of Mercury] which results in increased expression of IRF8 mRNA] (PMID 28453771)
- IL6 gene mutant form inhibits the reaction [[Mercuric Chloride results in increased abundance of Mercury] which results in increased expression of TNF mRNA] (PMID 28453771)
- IL6 protein affects the susceptibility to Mercuric Chloride (PMID 19077085)
- Mercuric Chloride promotes the reaction [lipopolysaccharide, E. coli O26-B6 results in increased expression of IL6 mRNA] (PMID 12175822)
- [Mercuric Chloride results in increased abundance of Mercury] which results in increased expression of IL6 mRNA (PMID 28453771)
- [sodium arsenite co-treated with Cadmium Chloride co-treated with lead nitrate co-treated with Mercuric Chloride co-treated with chromium trioxide co-treated with chromium trioxide co-treated with manganese chloride co-treated with ferric chloride] results in increased expression of IL6 protein (PMID 39414706)
- Acetylcysteine inhibits the reaction [Mercuric Chloride results in decreased secretion of INS1 protein] (PMID 20006636)
- [Mercuric Chloride results in increased abundance of Mercury] inhibits the reaction [Glucose results in increased secretion of INS1 protein] (PMID 33038468)
- [Mercuric Chloride results in increased abundance of Mercury] which results in increased expression of IRF1 mRNA (PMID 28453771)
- [Mercuric Chloride results in increased abundance of Mercury] which results in increased expression of IRF8 mRNA (PMID 28453771)
- 2-(2-amino-3-methoxyphenyl)-4H-1-benzopyran-4-one inhibits the reaction [Mercuric Chloride analog results in increased phosphorylation of MAPK1 protein] (PMID 29981841)
- 2-(2-amino-3-methoxyphenyl)-4H-1-benzopyran-4-one inhibits the reaction [Mercuric Chloride analog results in increased phosphorylation of MAPK3 protein] (PMID 29981841)
- [Mercuric Chloride results in increased abundance of Mercury] which results in increased expression of MSR1 mRNA (PMID 28453771)
- [MT1 gene mutant form co-treated with MT2 gene mutant form co-treated with Mercuric Chloride] results in decreased abundance of Dopamine (PMID 18226494)
- [MT1 gene mutant form co-treated with MT2 gene mutant form] results in increased susceptibility to Mercuric Chloride (PMID 18226494)
- [Zinc binds to MT1 protein] which binds to Mercuric Chloride (PMID 15606775)
- [NFE2L2 affects the susceptibility to sulforaphane] which affects the susceptibility to Mercuric Chloride (PMID 19303893)
- N-(3-propylcarbamoyloxirane-2-carbonyl)-isoleucyl-proline inhibits the reaction [Mercuric Chloride results in increased expression of NLRP3 mRNA] (PMID 25237059)
- [Dimercaprol co-treated with Mercuric Chloride] inhibits the reaction [Lipopolysaccharides results in increased activity of NOS2 protein] (PMID 18838692)
- Mercuric Chloride inhibits the reaction [lipopolysaccharide, E. coli O26-B6 results in increased expression of NOS2 mRNA] (PMID 12175822)
- Mercuric Chloride inhibits the reaction [lipopolysaccharide, E. coli O26-B6 results in increased expression of NOS2 protein] (PMID 12175822)
- Mercuric Chloride inhibits the reaction [Lipopolysaccharides results in increased activity of NOS2 protein] (PMID 18838692)
- [Dimercaprol co-treated with Mercuric Chloride] results in increased activity of NQO1 protein (PMID 18838692)
- Acetylcysteine inhibits the reaction [[Mercuric Chloride co-treated with prolinedithiocarbamate] results in increased degradation of PARP1 protein] (PMID 22909951)
